thiomorpholine-carboxylate dehydrogenase
KEGG ortholog K18258
Symbol: CRYM
EC: 1.5.1.25

Diseases:
Deafness, autosomal dominant (H00604)

Functional classification:
KEGG Orthology (KO) > Brite Hierarchies > Protein families: signaling and cellular processes > Exosome
Enzymes > 1. Oxidoreductases > 1.5  Acting on the CH-NH group of donors > 1.5.1  With NAD+ or NADP+ as acceptor > 1.5.1.25  thiomorpholine-carboxylate dehydrogenase
Exosome > Exosomal proteins > Exosomal proteins of other body fluids (saliva and urine)

Genes in model organisms:
Homo sapiens (human): CRYM
Mus musculus (house mouse): Crym
Drosophila melanogaster (fruit fly): CG4872
Rattus norvegicus (rat): Crym
Danio rerio (zebrafish): crym

Cross-references:
GO: 0047127

References:
Suzuki S et al. mu-crystallin, a NADPH-dependent T(3)-binding protein in cytosol. Trends Endocrinol Metab 18:286-9 (2007) doi:10.1016/j.tem.2007.07.002
